Taz1p (UniProt N1NWI7) (part 11 of 35)

Organism: Saccharomyces cerevisiae S288C

Reactions:
2-MLCL(16:0/16:0/16:0/0:0) => CL(14:0/14:1(11Z)/16:0/16:1(9Z))
2-MLCL(16:0/16:0/16:0/0:0) => CL(14:0/14:1(11Z)/16:0/18:0)
2-MLCL(16:0/16:0/16:0/0:0) => CL(14:0/14:1(11Z)/16:0/18:1(11Z))
2-MLCL(16:0/16:0/16:0/0:0) => CL(14:0/14:1(11Z)/16:0/18:1(9Z))
2-MLCL(16:0/16:0/16:0/0:0) => CL(14:0/14:1(11Z)/16:0/20:0)
2-MLCL(16:0/16:0/16:0/0:0) => CL(14:0/14:1(11Z)/16:0/20:1(11Z))
2-MLCL(16:0/16:0/16:0/0:0) => CL(14:0/14:1(11Z)/16:0/20:1(13Z))
2-MLCL(16:0/16:0/16:0/0:0) => CL(14:0/14:1(11Z)/16:0/22:0)
2-MLCL(16:0/16:0/16:0/0:0) => CL(14:0/14:1(11Z)/16:0/22:1(11Z))
2-MLCL(16:0/16:0/16:0/0:0) => CL(14:0/14:1(11Z)/16:0/22:1(9Z))
2-MLCL(16:0/16:0/16:0/0:0) => CL(14:0/14:1(11Z)/16:0/24:0)
2-MLCL(16:0/16:0/16:0/0:0) => CL(14:0/14:1(11Z)/16:0/24:1(11Z))
2-MLCL(16:0/16:0/16:0/0:0) => CL(14:0/14:1(11Z)/16:0/24:1(9Z))
2-MLCL(16:0/16:0/16:0/0:0) => CL(14:0/14:1(11Z)/16:0/26:0)
2-MLCL(16:0/16:0/16:0/0:0) => CL(14:0/14:1(11Z)/16:0/26:1(11Z))
2-MLCL(16:0/16:0/16:0/0:0) => CL(14:0/14:1(11Z)/16:0/26:1(9Z))
2-MLCL(16:0/16:0/16:0/0:0) => CL(14:0/14:1(11Z)/16:0/28:0)
2-MLCL(16:0/16:0/16:0/0:0) => CL(14:0/14:1(11Z)/16:0/28:1(11Z))
2-MLCL(16:0/16:0/16:0/0:0) => CL(14:0/14:1(11Z)/16:0/28:1(9Z))
2-MLCL(16:0/16:0/16:0/0:0) => CL(14:0/14:1(11Z)/16:1(11Z)/16:1(11Z))
2-MLCL(16:0/16:0/16:0/0:0) => CL(14:0/14:1(11Z)/16:1(11Z)/16:1(9Z))
2-MLCL(16:0/16:0/16:0/0:0) => CL(14:0/14:1(11Z)/16:1(11Z)/18:0)
2-MLCL(16:0/16:0/16:0/0:0) => CL(14:0/14:1(11Z)/16:1(11Z)/18:1(11Z))
2-MLCL(16:0/16:0/16:0/0:0) => CL(14:0/14:1(11Z)/16:1(11Z)/18:1(9Z))
2-MLCL(16:0/16:0/16:0/0:0) => CL(14:0/14:1(11Z)/16:1(11Z)/20:0)
2-MLCL(16:0/16:0/16:0/0:0) => CL(14:0/14:1(11Z)/16:1(11Z)/20:1(11Z))
2-MLCL(16:0/16:0/16:0/0:0) => CL(14:0/14:1(11Z)/16:1(11Z)/20:1(13Z))
2-MLCL(16:0/16:0/16:0/0:0) => CL(14:0/14:1(11Z)/16:1(11Z)/22:0)
2-MLCL(16:0/16:0/16:0/0:0) => CL(14:0/14:1(11Z)/16:1(11Z)/22:1(11Z))
2-MLCL(16:0/16:0/16:0/0:0) => CL(14:0/14:1(11Z)/16:1(11Z)/22:1(9Z))
2-MLCL(16:0/16:0/16:0/0:0) => CL(14:0/14:1(11Z)/16:1(11Z)/24:0)
2-MLCL(16:0/16:0/16:0/0:0) => CL(14:0/14:1(11Z)/16:1(11Z)/24:1(11Z))
2-MLCL(16:0/16:0/16:0/0:0) => CL(14:0/14:1(11Z)/16:1(11Z)/24:1(9Z))
2-MLCL(16:0/16:0/16:0/0:0) => CL(14:0/14:1(11Z)/16:1(11Z)/26:0)
2-MLCL(16:0/16:0/16:0/0:0) => CL(14:0/14:1(11Z)/18:0/18:0)
2-MLCL(16:0/16:0/16:0/0:0) => CL(14:0/14:1(11Z)/18:0/18:1(11Z))
2-MLCL(16:0/16:0/16:0/0:0) => CL(14:0/14:1(11Z)/18:0/18:1(9Z))
2-MLCL(16:0/16:0/16:0/0:0) => CL(14:0/14:1(11Z)/18:0/20:0)
2-MLCL(16:0/16:0/16:0/0:0) => CL(14:0/14:1(11Z)/18:0/20:1(11Z))
2-MLCL(16:0/16:0/16:0/0:0) => CL(14:0/14:1(11Z)/18:0/20:1(13Z))
2-MLCL(16:0/16:0/16:0/0:0) => CL(14:0/14:1(11Z)/18:0/22:0)
2-MLCL(16:0/16:0/16:0/0:0) => CL(14:0/14:1(11Z)/18:0/22:1(11Z))
2-MLCL(16:0/16:0/16:0/0:0) => CL(14:0/14:1(11Z)/18:0/22:1(9Z))
2-MLCL(16:0/16:0/16:0/0:0) => CL(14:0/14:1(11Z)/18:0/24:0)
2-MLCL(16:0/16:0/16:0/0:0) => CL(14:0/14:1(11Z)/18:0/24:1(11Z))
2-MLCL(16:0/16:0/16:0/0:0) => CL(14:0/14:1(11Z)/18:0/24:1(9Z))
2-MLCL(16:0/16:0/16:0/0:0) => CL(14:0/14:1(11Z)/18:0/26:0)
2-MLCL(16:0/16:0/16:0/0:0) => CL(14:0/14:1(11Z)/18:0/26:1(11Z))
2-MLCL(16:0/16:0/16:0/0:0) => CL(14:0/14:1(11Z)/18:0/26:1(9Z))
2-MLCL(16:0/16:0/16:0/0:0) => CL(14:0/14:1(11Z)/18:1(11Z)/18:1(11Z))
2-MLCL(16:0/16:0/16:0/0:0) => CL(14:0/14:1(11Z)/18:1(11Z)/18:1(9Z))
2-MLCL(16:0/16:0/16:0/0:0) => CL(14:0/14:1(11Z)/18:1(11Z)/20:0)
2-MLCL(16:0/16:0/16:0/0:0) => CL(14:0/14:1(11Z)/18:1(11Z)/20:1(11Z))
2-MLCL(16:0/16:0/16:0/0:0) => CL(14:0/14:1(11Z)/18:1(11Z)/20:1(13Z))
2-MLCL(16:0/16:0/16:0/0:0) => CL(14:0/14:1(11Z)/18:1(11Z)/22:0)
2-MLCL(16:0/16:0/16:0/0:0) => CL(14:0/14:1(11Z)/18:1(11Z)/22:1(11Z))
2-MLCL(16:0/16:0/16:0/0:0) => CL(14:0/14:1(11Z)/18:1(11Z)/22:1(9Z))
2-MLCL(16:0/16:0/16:0/0:0) => CL(14:0/14:1(11Z)/18:1(11Z)/24:0)
2-MLCL(16:0/16:0/16:0/0:0) => CL(14:0/14:1(11Z)/18:1(11Z)/24:1(11Z))
2-MLCL(16:0/16:0/16:0/0:0) => CL(14:0/14:1(11Z)/18:1(11Z)/24:1(9Z))
2-MLCL(16:0/16:0/16:0/0:0) => CL(14:0/14:1(11Z)/18:1(11Z)/26:0)
2-MLCL(16:0/16:0/16:0/0:0) => CL(14:0/14:1(11Z)/18:1(11Z)/26:1(11Z))
2-MLCL(16:0/16:0/16:0/0:0) => CL(14:0/14:1(11Z)/18:1(11Z)/26:1(9Z))
2-MLCL(16:0/16:0/16:0/0:0) => CL(14:0/14:1(11Z)/18:1(9Z)/18:1(11Z))
2-MLCL(16:0/16:0/16:0/0:0) => CL(14:0/14:1(11Z)/18:1(9Z)/18:1(9Z))
2-MLCL(16:0/16:0/16:0/0:0) => CL(14:0/14:1(11Z)/18:1(9Z)/20:0)
2-MLCL(16:0/16:0/16:0/0:0) => CL(14:0/14:1(11Z)/18:1(9Z)/20:1(11Z))
2-MLCL(16:0/16:0/16:0/0:0) => CL(14:0/14:1(11Z)/18:1(9Z)/20:1(13Z))
2-MLCL(16:0/16:0/16:0/0:0) => CL(14:0/14:1(11Z)/18:1(9Z)/22:0)
2-MLCL(16:0/16:0/16:0/0:0) => CL(14:0/14:1(11Z)/18:1(9Z)/22:1(11Z))
2-MLCL(16:0/16:0/16:0/0:0) => CL(14:0/14:1(11Z)/18:1(9Z)/22:1(9Z))
2-MLCL(16:0/16:0/16:0/0:0) => CL(14:0/14:1(11Z)/18:1(9Z)/24:0)
2-MLCL(16:0/16:0/16:0/0:0) => CL(14:0/14:1(11Z)/18:1(9Z)/24:1(11Z))
2-MLCL(16:0/16:0/16:0/0:0) => CL(14:0/14:1(11Z)/18:1(9Z)/24:1(9Z))
2-MLCL(16:0/16:0/16:0/0:0) => CL(14:0/14:1(11Z)/18:1(9Z)/26:0)
2-MLCL(16:0/16:0/16:0/0:0) => CL(14:0/14:1(11Z)/18:1(9Z)/26:1(11Z))
2-MLCL(16:0/16:0/16:0/0:0) => CL(14:0/14:1(11Z)/18:1(9Z)/26:1(9Z))
2-MLCL(16:0/16:0/16:0/0:0) => CL(14:0/14:1(11Z)/20:0/20:0)
2-MLCL(16:0/16:0/16:0/0:0) => CL(14:0/14:1(11Z)/20:0/20:1(11Z))
2-MLCL(16:0/16:0/16:0/0:0) => CL(14:0/14:1(11Z)/20:0/20:1(13Z))
2-MLCL(16:0/16:0/16:0/0:0) => CL(14:0/14:1(11Z)/20:0/22:0)
2-MLCL(16:0/16:0/16:0/0:0) => CL(14:0/14:1(11Z)/20:0/22:1(11Z))
2-MLCL(16:0/16:0/16:0/0:0) => CL(14:0/14:1(11Z)/20:0/22:1(9Z))
2-MLCL(16:0/16:0/16:0/0:0) => CL(14:0/14:1(11Z)/20:0/24:0)
2-MLCL(16:0/16:0/16:0/0:0) => CL(14:0/14:1(11Z)/20:0/24:1(11Z))
2-MLCL(16:0/16:0/16:0/0:0) => CL(14:0/14:1(11Z)/20:0/24:1(9Z))
2-MLCL(16:0/16:0/16:0/0:0) => CL(14:0/14:1(11Z)/20:1(11Z)/20:1(11Z))
2-MLCL(16:0/16:0/16:0/0:0) => CL(14:0/14:1(11Z)/20:1(11Z)/20:1(13Z))
2-MLCL(16:0/16:0/16:0/0:0) => CL(14:0/14:1(11Z)/20:1(11Z)/22:0)
2-MLCL(16:0/16:0/16:0/0:0) => CL(14:0/14:1(11Z)/20:1(11Z)/22:1(11Z))
2-MLCL(16:0/16:0/16:0/0:0) => CL(14:0/14:1(11Z)/20:1(11Z)/22:1(9Z))
2-MLCL(16:0/16:0/16:0/0:0) => CL(14:0/14:1(11Z)/20:1(11Z)/24:0)
2-MLCL(16:0/16:0/16:0/0:0) => CL(14:0/14:1(11Z)/20:1(11Z)/24:1(11Z))
2-MLCL(16:0/16:0/16:0/0:0) => CL(14:0/14:1(11Z)/20:1(11Z)/24:1(9Z))
2-MLCL(16:0/16:0/16:0/0:0) => CL(14:0/14:1(11Z)/20:1(13Z)/20:1(11Z))
2-MLCL(16:0/16:0/16:0/0:0) => CL(14:0/14:1(11Z)/20:1(13Z)/20:1(13Z))
2-MLCL(16:0/16:0/16:0/0:0) => CL(14:0/14:1(11Z)/20:1(13Z)/22:0)
2-MLCL(16:0/16:0/16:0/0:0) => CL(14:0/14:1(11Z)/20:1(13Z)/22:1(11Z))
2-MLCL(16:0/16:0/16:0/0:0) => CL(14:0/14:1(11Z)/20:1(13Z)/22:1(9Z))
2-MLCL(16:0/16:0/16:0/0:0) => CL(14:0/14:1(11Z)/20:1(13Z)/24:0)
2-MLCL(16:0/16:0/16:0/0:0) => CL(14:0/14:1(11Z)/20:1(13Z)/24:1(11Z))
2-MLCL(16:0/16:0/16:0/0:0) => CL(14:0/14:1(11Z)/20:1(13Z)/24:1(9Z))
2-MLCL(16:0/16:0/16:0/0:0) => CL(14:0/14:1(11Z)/22:0/22:0)
2-MLCL(16:0/16:0/16:0/0:0) => CL(14:0/14:1(11Z)/22:0/22:1(11Z))
2-MLCL(16:0/16:0/16:0/0:0) => CL(14:0/14:1(11Z)/22:0/22:1(9Z))
2-MLCL(16:0/16:0/16:0/0:0) => CL(14:0/14:1(11Z)/22:1(11Z)/22:1(11Z))
2-MLCL(16:0/16:0/16:0/0:0) => CL(14:0/14:1(11Z)/22:1(11Z)/22:1(9Z))
2-MLCL(16:0/16:0/16:0/0:0) => CL(14:0/14:1(11Z)/22:1(9Z)/22:1(11Z))
2-MLCL(16:0/16:0/16:0/0:0) => CL(14:0/14:1(11Z)/22:1(9Z)/22:1(9Z))
2-MLCL(16:0/16:0/16:0/0:0) => CL(14:0/14:1(9Z)/14:1(11Z)/18:0)
2-MLCL(16:0/16:0/16:0/0:0) => CL(14:0/14:1(9Z)/14:1(11Z)/18:1(11Z))
2-MLCL(16:0/16:0/16:0/0:0) => CL(14:0/14:1(9Z)/14:1(11Z)/18:1(9Z))
2-MLCL(16:0/16:0/16:0/0:0) => CL(14:0/14:1(9Z)/14:1(11Z)/20:0)
2-MLCL(16:0/16:0/16:0/0:0) => CL(14:0/14:1(9Z)/14:1(11Z)/20:1(11Z))
2-MLCL(16:0/16:0/16:0/0:0) => CL(14:0/14:1(9Z)/14:1(11Z)/20:1(13Z))
2-MLCL(16:0/16:0/16:0/0:0) => CL(14:0/14:1(9Z)/14:1(11Z)/22:0)
2-MLCL(16:0/16:0/16:0/0:0) => CL(14:0/14:1(9Z)/14:1(11Z)/22:1(11Z))
2-MLCL(16:0/16:0/16:0/0:0) => CL(14:0/14:1(9Z)/14:1(11Z)/22:1(9Z))
2-MLCL(16:0/16:0/16:0/0:0) => CL(14:0/14:1(9Z)/14:1(11Z)/24:0)
2-MLCL(16:0/16:0/16:0/0:0) => CL(14:0/14:1(9Z)/14:1(11Z)/24:1(11Z))
2-MLCL(16:0/16:0/16:0/0:0) => CL(14:0/14:1(9Z)/14:1(11Z)/24:1(9Z))
2-MLCL(16:0/16:0/16:0/0:0) => CL(14:0/14:1(9Z)/14:1(11Z)/26:0)
2-MLCL(16:0/16:0/16:0/0:0) => CL(14:0/14:1(9Z)/14:1(11Z)/26:1(11Z))
2-MLCL(16:0/16:0/16:0/0:0) => CL(14:0/14:1(9Z)/14:1(11Z)/26:1(9Z))
2-MLCL(16:0/16:0/16:0/0:0) => CL(14:0/14:1(9Z)/14:1(11Z)/28:0)
2-MLCL(16:0/16:0/16:0/0:0) => CL(14:0/14:1(9Z)/14:1(11Z)/28:1(11Z))
2-MLCL(16:0/16:0/16:0/0:0) => CL(14:0/14:1(9Z)/14:1(11Z)/28:1(9Z))
2-MLCL(16:0/16:0/16:0/0:0) => CL(14:0/14:1(9Z)/14:1(11Z)/30:0)
2-MLCL(14:1(9Z)/14:1(9Z)/18:0/0:0) => CL(14:0/14:1(9Z)/14:1(9Z)/18:0)
2-MLCL(14:0/14:1(9Z)/14:1(9Z)/0:0) => CL(14:0/14:1(9Z)/14:1(9Z)/18:1(11Z))
2-MLCL(14:0/14:1(9Z)/14:1(9Z)/0:0) => CL(14:0/14:1(9Z)/14:1(9Z)/18:1(9Z))
2-MLCL(14:0/14:1(9Z)/14:1(9Z)/0:0) => CL(14:0/14:1(9Z)/14:1(9Z)/20:0)
2-MLCL(14:0/14:1(9Z)/14:1(9Z)/0:0) => CL(14:0/14:1(9Z)/14:1(9Z)/20:1(11Z))
2-MLCL(14:0/14:1(9Z)/14:1(9Z)/0:0) => CL(14:0/14:1(9Z)/14:1(9Z)/20:1(13Z))
2-MLCL(14:0/14:1(9Z)/14:1(9Z)/0:0) => CL(14:0/14:1(9Z)/14:1(9Z)/22:0)
2-MLCL(14:0/14:1(9Z)/14:1(9Z)/0:0) => CL(14:0/14:1(9Z)/14:1(9Z)/22:1(11Z))
2-MLCL(14:0/14:1(9Z)/14:1(9Z)/0:0) => CL(14:0/14:1(9Z)/14:1(9Z)/22:1(9Z))
2-MLCL(14:0/14:1(9Z)/14:1(9Z)/0:0) => CL(14:0/14:1(9Z)/14:1(9Z)/24:0)
2-MLCL(14:0/14:1(9Z)/14:1(9Z)/0:0) => CL(14:0/14:1(9Z)/14:1(9Z)/24:1(11Z))
2-MLCL(14:0/14:1(9Z)/14:1(9Z)/0:0) => CL(14:0/14:1(9Z)/14:1(9Z)/24:1(9Z))
2-MLCL(14:0/14:1(9Z)/14:1(9Z)/0:0) => CL(14:0/14:1(9Z)/14:1(9Z)/26:0)
2-MLCL(14:0/14:1(9Z)/14:1(9Z)/0:0) => CL(14:0/14:1(9Z)/14:1(9Z)/26:1(11Z))
2-MLCL(14:0/14:1(9Z)/14:1(9Z)/0:0) => CL(14:0/14:1(9Z)/14:1(9Z)/26:1(9Z))
2-MLCL(14:0/14:1(9Z)/14:1(9Z)/0:0) => CL(14:0/14:1(9Z)/14:1(9Z)/28:0)
2-MLCL(14:0/14:1(9Z)/14:1(9Z)/0:0) => CL(14:0/14:1(9Z)/14:1(9Z)/28:1(11Z))
2-MLCL(14:0/14:1(9Z)/14:1(9Z)/0:0) => CL(14:0/14:1(9Z)/14:1(9Z)/28:1(9Z))
2-MLCL(14:0/14:1(9Z)/14:1(9Z)/0:0) => CL(14:0/14:1(9Z)/14:1(9Z)/30:0)
2-MLCL(14:0/14:1(9Z)/15:0/0:0) => CL(14:0/14:1(9Z)/15:0/23:1(11Z))
2-MLCL(14:0/14:1(9Z)/15:0/0:0) => CL(14:0/14:1(9Z)/15:0/23:1(9Z))
2-MLCL(14:0/14:1(9Z)/15:0/0:0) => CL(14:0/14:1(9Z)/15:0/25:0)
2-MLCL(14:0/14:1(9Z)/15:0/0:0) => CL(14:0/14:1(9Z)/15:0/25:1(11Z))
2-MLCL(14:0/14:1(9Z)/15:0/0:0) => CL(14:0/14:1(9Z)/15:0/25:1(9Z))
2-MLCL(14:0/14:1(9Z)/15:0/0:0) => CL(14:0/14:1(9Z)/15:0/27:0)
2-MLCL(14:0/14:1(9Z)/15:0/0:0) => CL(14:0/14:1(9Z)/15:0/27:1(11Z))
2-MLCL(14:0/14:1(9Z)/15:0/0:0) => CL(14:0/14:1(9Z)/15:0/27:1(9Z))
2-MLCL(14:0/14:1(9Z)/15:0/0:0) => CL(14:0/14:1(9Z)/15:0/29:0)
2-MLCL(16:0/16:0/16:0/0:0) => CL(14:0/14:1(9Z)/15:1(11Z)/23:1(11Z))
2-MLCL(16:0/16:0/16:0/0:0) => CL(14:0/14:1(9Z)/15:1(11Z)/23:1(9Z))
2-MLCL(16:0/16:0/16:0/0:0) => CL(14:0/14:1(9Z)/15:1(11Z)/25:0)
2-MLCL(16:0/16:0/16:0/0:0) => CL(14:0/14:1(9Z)/15:1(11Z)/25:1(11Z))
2-MLCL(16:0/16:0/16:0/0:0) => CL(14:0/14:1(9Z)/15:1(11Z)/25:1(9Z))
2-MLCL(16:0/16:0/16:0/0:0) => CL(14:0/14:1(9Z)/15:1(11Z)/27:0)
2-MLCL(16:0/16:0/16:0/0:0) => CL(14:0/14:1(9Z)/15:1(11Z)/27:1(11Z))
2-MLCL(16:0/16:0/16:0/0:0) => CL(14:0/14:1(9Z)/15:1(11Z)/27:1(9Z))
2-MLCL(16:0/16:0/16:0/0:0) => CL(14:0/14:1(9Z)/15:1(11Z)/29:0)
2-MLCL(14:0/14:1(9Z)/15:1(9Z)/0:0) => CL(14:0/14:1(9Z)/15:1(9Z)/23:1(11Z))
2-MLCL(14:0/14:1(9Z)/15:1(9Z)/0:0) => CL(14:0/14:1(9Z)/15:1(9Z)/23:1(9Z))
2-MLCL(14:0/14:1(9Z)/15:1(9Z)/0:0) => CL(14:0/14:1(9Z)/15:1(9Z)/25:0)
2-MLCL(14:0/14:1(9Z)/15:1(9Z)/0:0) => CL(14:0/14:1(9Z)/15:1(9Z)/25:1(11Z))
2-MLCL(14:0/14:1(9Z)/15:1(9Z)/0:0) => CL(14:0/14:1(9Z)/15:1(9Z)/25:1(9Z))
2-MLCL(14:0/14:1(9Z)/15:1(9Z)/0:0) => CL(14:0/14:1(9Z)/15:1(9Z)/27:0)
2-MLCL(14:0/14:1(9Z)/15:1(9Z)/0:0) => CL(14:0/14:1(9Z)/15:1(9Z)/27:1(11Z))
2-MLCL(14:0/14:1(9Z)/15:1(9Z)/0:0) => CL(14:0/14:1(9Z)/15:1(9Z)/27:1(9Z))
2-MLCL(14:0/14:1(9Z)/15:1(9Z)/0:0) => CL(14:0/14:1(9Z)/15:1(9Z)/29:0)
2-MLCL(14:1(9Z)/16:0/16:0/0:0) => CL(14:0/14:1(9Z)/16:0/16:0)
2-MLCL(14:0/14:1(9Z)/16:0/0:0) => CL(14:0/14:1(9Z)/16:0/16:1(11Z))
2-MLCL(14:1(9Z)/16:0/16:1(9Z)/0:0) => CL(14:0/14:1(9Z)/16:0/16:1(9Z))
2-MLCL(14:0/14:1(9Z)/16:0/0:0) => CL(14:0/14:1(9Z)/16:0/18:0)
2-MLCL(14:0/14:1(9Z)/16:0/0:0) => CL(14:0/14:1(9Z)/16:0/18:1(11Z))
2-MLCL(14:0/14:1(9Z)/16:0/0:0) => CL(14:0/14:1(9Z)/16:0/18:1(9Z))
2-MLCL(14:0/14:1(9Z)/16:0/0:0) => CL(14:0/14:1(9Z)/16:0/20:0)
2-MLCL(14:0/14:1(9Z)/16:0/0:0) => CL(14:0/14:1(9Z)/16:0/20:1(11Z))
2-MLCL(14:0/14:1(9Z)/16:0/0:0) => CL(14:0/14:1(9Z)/16:0/20:1(13Z))
2-MLCL(14:0/14:1(9Z)/16:0/0:0) => CL(14:0/14:1(9Z)/16:0/22:0)
2-MLCL(14:0/14:1(9Z)/16:0/0:0) => CL(14:0/14:1(9Z)/16:0/22:1(11Z))
2-MLCL(14:0/14:1(9Z)/16:0/0:0) => CL(14:0/14:1(9Z)/16:0/22:1(9Z))
2-MLCL(14:0/14:1(9Z)/16:0/0:0) => CL(14:0/14:1(9Z)/16:0/24:0)
2-MLCL(14:0/14:1(9Z)/16:0/0:0) => CL(14:0/14:1(9Z)/16:0/24:1(11Z))
2-MLCL(14:0/14:1(9Z)/16:0/0:0) => CL(14:0/14:1(9Z)/16:0/24:1(9Z))
2-MLCL(14:0/14:1(9Z)/16:0/0:0) => CL(14:0/14:1(9Z)/16:0/26:0)
2-MLCL(14:0/14:1(9Z)/16:0/0:0) => CL(14:0/14:1(9Z)/16:0/26:1(11Z))
2-MLCL(14:0/14:1(9Z)/16:0/0:0) => CL(14:0/14:1(9Z)/16:0/26:1(9Z))
2-MLCL(14:0/14:1(9Z)/16:0/0:0) => CL(14:0/14:1(9Z)/16:0/28:0)
2-MLCL(14:0/14:1(9Z)/16:0/0:0) => CL(14:0/14:1(9Z)/16:0/28:1(11Z))
2-MLCL(14:0/14:1(9Z)/16:0/0:0) => CL(14:0/14:1(9Z)/16:0/28:1(9Z))
2-MLCL(16:0/16:0/16:0/0:0) => CL(14:0/14:1(9Z)/16:1(11Z)/16:1(11Z))
2-MLCL(16:0/16:0/16:0/0:0) => CL(14:0/14:1(9Z)/16:1(11Z)/16:1(9Z))
2-MLCL(16:0/16:0/16:0/0:0) => CL(14:0/14:1(9Z)/16:1(11Z)/18:0)
2-MLCL(16:0/16:0/16:0/0:0) => CL(14:0/14:1(9Z)/16:1(11Z)/18:1(11Z))
2-MLCL(16:0/16:0/16:0/0:0) => CL(14:0/14:1(9Z)/16:1(11Z)/18:1(9Z))
2-MLCL(16:0/16:0/16:0/0:0) => CL(14:0/14:1(9Z)/16:1(11Z)/20:0)
2-MLCL(16:0/16:0/16:0/0:0) => CL(14:0/14:1(9Z)/16:1(11Z)/20:1(11Z))
2-MLCL(16:0/16:0/16:0/0:0) => CL(14:0/14:1(9Z)/16:1(11Z)/20:1(13Z))
2-MLCL(16:0/16:0/16:0/0:0) => CL(14:0/14:1(9Z)/16:1(11Z)/22:0)
2-MLCL(16:0/16:0/16:0/0:0) => CL(14:0/14:1(9Z)/16:1(11Z)/22:1(11Z))
2-MLCL(16:0/16:0/16:0/0:0) => CL(14:0/14:1(9Z)/16:1(11Z)/22:1(9Z))
2-MLCL(16:0/16:0/16:0/0:0) => CL(14:0/14:1(9Z)/16:1(11Z)/24:0)
2-MLCL(16:0/16:0/16:0/0:0) => CL(14:0/14:1(9Z)/16:1(11Z)/24:1(11Z))
2-MLCL(16:0/16:0/16:0/0:0) => CL(14:0/14:1(9Z)/16:1(11Z)/24:1(9Z))
2-MLCL(16:0/16:0/16:0/0:0) => CL(14:0/14:1(9Z)/16:1(11Z)/26:0)
2-MLCL(16:0/16:0/16:0/0:0) => CL(14:0/14:1(9Z)/16:1(11Z)/26:1(11Z))
2-MLCL(16:0/16:0/16:0/0:0) => CL(14:0/14:1(9Z)/16:1(11Z)/26:1(9Z))
2-MLCL(16:0/16:0/16:0/0:0) => CL(14:0/14:1(9Z)/16:1(11Z)/28:0)
2-MLCL(16:0/16:0/16:0/0:0) => CL(14:0/14:1(9Z)/16:1(11Z)/28:1(11Z))
2-MLCL(16:0/16:0/16:0/0:0) => CL(14:0/14:1(9Z)/16:1(11Z)/28:1(9Z))
2-MLCL(14:0/14:1(9Z)/16:1(9Z)/0:0) => CL(14:0/14:1(9Z)/16:1(9Z)/16:1(11Z))
2-MLCL(14:0/14:1(9Z)/16:1(9Z)/0:0) => CL(14:0/14:1(9Z)/16:1(9Z)/16:1(9Z))
2-MLCL(14:0/14:1(9Z)/16:1(9Z)/0:0) => CL(14:0/14:1(9Z)/16:1(9Z)/18:0)
2-MLCL(14:0/14:1(9Z)/16:1(9Z)/0:0) => CL(14:0/14:1(9Z)/16:1(9Z)/18:1(11Z))
2-MLCL(14:0/14:1(9Z)/16:1(9Z)/0:0) => CL(14:0/14:1(9Z)/16:1(9Z)/18:1(9Z))
2-MLCL(14:0/14:1(9Z)/16:1(9Z)/0:0) => CL(14:0/14:1(9Z)/16:1(9Z)/20:0)
2-MLCL(14:0/14:1(9Z)/16:1(9Z)/0:0) => CL(14:0/14:1(9Z)/16:1(9Z)/20:1(11Z))
2-MLCL(14:0/14:1(9Z)/16:1(9Z)/0:0) => CL(14:0/14:1(9Z)/16:1(9Z)/20:1(13Z))
2-MLCL(14:0/14:1(9Z)/16:1(9Z)/0:0) => CL(14:0/14:1(9Z)/16:1(9Z)/22:0)
2-MLCL(14:0/14:1(9Z)/16:1(9Z)/0:0) => CL(14:0/14:1(9Z)/16:1(9Z)/22:1(11Z))
2-MLCL(14:0/14:1(9Z)/16:1(9Z)/0:0) => CL(14:0/14:1(9Z)/16:1(9Z)/22:1(9Z))
2-MLCL(14:0/14:1(9Z)/16:1(9Z)/0:0) => CL(14:0/14:1(9Z)/16:1(9Z)/24:0)
2-MLCL(14:0/14:1(9Z)/16:1(9Z)/0:0) => CL(14:0/14:1(9Z)/16:1(9Z)/24:1(11Z))
2-MLCL(14:0/14:1(9Z)/16:1(9Z)/0:0) => CL(14:0/14:1(9Z)/16:1(9Z)/24:1(9Z))
2-MLCL(14:0/14:1(9Z)/16:1(9Z)/0:0) => CL(14:0/14:1(9Z)/16:1(9Z)/26:0)
2-MLCL(14:0/14:1(9Z)/16:1(9Z)/0:0) => CL(14:0/14:1(9Z)/16:1(9Z)/26:1(11Z))
2-MLCL(14:0/14:1(9Z)/16:1(9Z)/0:0) => CL(14:0/14:1(9Z)/16:1(9Z)/26:1(9Z))
2-MLCL(14:0/14:1(9Z)/16:1(9Z)/0:0) => CL(14:0/14:1(9Z)/16:1(9Z)/28:0)
2-MLCL(14:0/14:1(9Z)/16:1(9Z)/0:0) => CL(14:0/14:1(9Z)/16:1(9Z)/28:1(11Z))
2-MLCL(14:0/14:1(9Z)/16:1(9Z)/0:0) => CL(14:0/14:1(9Z)/16:1(9Z)/28:1(9Z))
2-MLCL(14:0/14:1(9Z)/18:0/0:0) => CL(14:0/14:1(9Z)/18:0/18:0)
2-MLCL(14:0/14:1(9Z)/18:0/0:0) => CL(14:0/14:1(9Z)/18:0/18:1(11Z))
2-MLCL(14:0/14:1(9Z)/18:0/0:0) => CL(14:0/14:1(9Z)/18:0/18:1(9Z))
2-MLCL(14:0/14:1(9Z)/18:0/0:0) => CL(14:0/14:1(9Z)/18:0/20:0)
2-MLCL(14:0/14:1(9Z)/18:0/0:0) => CL(14:0/14:1(9Z)/18:0/20:1(11Z))
2-MLCL(14:0/14:1(9Z)/18:0/0:0) => CL(14:0/14:1(9Z)/18:0/20:1(13Z))
2-MLCL(14:0/14:1(9Z)/18:0/0:0) => CL(14:0/14:1(9Z)/18:0/22:0)
2-MLCL(14:0/14:1(9Z)/18:0/0:0) => CL(14:0/14:1(9Z)/18:0/22:1(11Z))
2-MLCL(14:0/14:1(9Z)/18:0/0:0) => CL(14:0/14:1(9Z)/18:0/22:1(9Z))
2-MLCL(14:0/14:1(9Z)/18:0/0:0) => CL(14:0/14:1(9Z)/18:0/24:0)
2-MLCL(14:0/14:1(9Z)/18:0/0:0) => CL(14:0/14:1(9Z)/18:0/24:1(11Z))
2-MLCL(14:0/14:1(9Z)/18:0/0:0) => CL(14:0/14:1(9Z)/18:0/24:1(9Z))
2-MLCL(14:0/14:1(9Z)/18:0/0:0) => CL(14:0/14:1(9Z)/18:0/26:0)
2-MLCL(14:0/14:1(9Z)/18:0/0:0) => CL(14:0/14:1(9Z)/18:0/26:1(11Z))
2-MLCL(14:0/14:1(9Z)/18:0/0:0) => CL(14:0/14:1(9Z)/18:0/26:1(9Z))
2-MLCL(16:0/16:0/16:0/0:0) => CL(14:0/14:1(9Z)/18:1(11Z)/18:1(11Z))
2-MLCL(16:0/16:0/16:0/0:0) => CL(14:0/14:1(9Z)/18:1(11Z)/18:1(9Z))
2-MLCL(16:0/16:0/16:0/0:0) => CL(14:0/14:1(9Z)/18:1(11Z)/20:0)
2-MLCL(16:0/16:0/16:0/0:0) => CL(14:0/14:1(9Z)/18:1(11Z)/20:1(11Z))
2-MLCL(16:0/16:0/16:0/0:0) => CL(14:0/14:1(9Z)/18:1(11Z)/20:1(13Z))
2-MLCL(16:0/16:0/16:0/0:0) => CL(14:0/14:1(9Z)/18:1(11Z)/22:0)
2-MLCL(16:0/16:0/16:0/0:0) => CL(14:0/14:1(9Z)/18:1(11Z)/22:1(11Z))
2-MLCL(16:0/16:0/16:0/0:0) => CL(14:0/14:1(9Z)/18:1(11Z)/22:1(9Z))
2-MLCL(16:0/16:0/16:0/0:0) => CL(14:0/14:1(9Z)/18:1(11Z)/24:0)
2-MLCL(16:0/16:0/16:0/0:0) => CL(14:0/14:1(9Z)/18:1(11Z)/24:1(11Z))
2-MLCL(16:0/16:0/16:0/0:0) => CL(14:0/14:1(9Z)/18:1(11Z)/24:1(9Z))
2-MLCL(16:0/16:0/16:0/0:0) => CL(14:0/14:1(9Z)/18:1(11Z)/26:0)
2-MLCL(16:0/16:0/16:0/0:0) => CL(14:0/14:1(9Z)/18:1(11Z)/26:1(11Z))
2-MLCL(16:0/16:0/16:0/0:0) => CL(14:0/14:1(9Z)/18:1(11Z)/26:1(9Z))
2-MLCL(14:0/14:1(9Z)/18:1(9Z)/0:0) => CL(14:0/14:1(9Z)/18:1(9Z)/18:1(11Z))
2-MLCL(14:0/14:1(9Z)/18:1(9Z)/0:0) => CL(14:0/14:1(9Z)/18:1(9Z)/18:1(9Z))
2-MLCL(14:0/14:1(9Z)/18:1(9Z)/0:0) => CL(14:0/14:1(9Z)/18:1(9Z)/20:0)
2-MLCL(14:0/14:1(9Z)/18:1(9Z)/0:0) => CL(14:0/14:1(9Z)/18:1(9Z)/20:1(11Z))
2-MLCL(14:0/14:1(9Z)/18:1(9Z)/0:0) => CL(14:0/14:1(9Z)/18:1(9Z)/20:1(13Z))
2-MLCL(14:0/14:1(9Z)/18:1(9Z)/0:0) => CL(14:0/14:1(9Z)/18:1(9Z)/22:0)
2-MLCL(14:0/14:1(9Z)/18:1(9Z)/0:0) => CL(14:0/14:1(9Z)/18:1(9Z)/22:1(11Z))
2-MLCL(14:0/14:1(9Z)/18:1(9Z)/0:0) => CL(14:0/14:1(9Z)/18:1(9Z)/22:1(9Z))
2-MLCL(14:0/14:1(9Z)/18:1(9Z)/0:0) => CL(14:0/14:1(9Z)/18:1(9Z)/24:0)
2-MLCL(14:0/14:1(9Z)/18:1(9Z)/0:0) => CL(14:0/14:1(9Z)/18:1(9Z)/24:1(11Z))
2-MLCL(14:0/14:1(9Z)/18:1(9Z)/0:0) => CL(14:0/14:1(9Z)/18:1(9Z)/24:1(9Z))
2-MLCL(14:0/14:1(9Z)/18:1(9Z)/0:0) => CL(14:0/14:1(9Z)/18:1(9Z)/26:0)
2-MLCL(14:0/14:1(9Z)/18:1(9Z)/0:0) => CL(14:0/14:1(9Z)/18:1(9Z)/26:1(11Z))
2-MLCL(14:0/14:1(9Z)/18:1(9Z)/0:0) => CL(14:0/14:1(9Z)/18:1(9Z)/26:1(9Z))
2-MLCL(16:0/16:0/16:0/0:0) => CL(14:0/14:1(9Z)/20:0/20:0)
2-MLCL(16:0/16:0/16:0/0:0) => CL(14:0/14:1(9Z)/20:0/20:1(11Z))
2-MLCL(16:0/16:0/16:0/0:0) => CL(14:0/14:1(9Z)/20:0/20:1(13Z))
2-MLCL(16:0/16:0/16:0/0:0) => CL(14:0/14:1(9Z)/20:0/22:0)
2-MLCL(16:0/16:0/16:0/0:0) => CL(14:0/14:1(9Z)/20:0/22:1(11Z))
2-MLCL(16:0/16:0/16:0/0:0) => CL(14:0/14:1(9Z)/20:0/22:1(9Z))
2-MLCL(16:0/16:0/16:0/0:0) => CL(14:0/14:1(9Z)/20:0/24:0)
2-MLCL(16:0/16:0/16:0/0:0) => CL(14:0/14:1(9Z)/20:0/24:1(11Z))
2-MLCL(16:0/16:0/16:0/0:0) => CL(14:0/14:1(9Z)/20:0/24:1(9Z))
2-MLCL(16:0/16:0/16:0/0:0) => CL(14:0/14:1(9Z)/20:1(11Z)/20:1(11Z))
2-MLCL(16:0/16:0/16:0/0:0) => CL(14:0/14:1(9Z)/20:1(11Z)/20:1(13Z))
2-MLCL(16:0/16:0/16:0/0:0) => CL(14:0/14:1(9Z)/20:1(11Z)/22:0)
2-MLCL(16:0/16:0/16:0/0:0) => CL(14:0/14:1(9Z)/20:1(11Z)/22:1(11Z))
2-MLCL(16:0/16:0/16:0/0:0) => CL(14:0/14:1(9Z)/20:1(11Z)/22:1(9Z))
2-MLCL(16:0/16:0/16:0/0:0) => CL(14:0/14:1(9Z)/20:1(11Z)/24:0)
2-MLCL(16:0/16:0/16:0/0:0) => CL(14:0/14:1(9Z)/20:1(11Z)/24:1(11Z))
2-MLCL(16:0/16:0/16:0/0:0) => CL(14:0/14:1(9Z)/20:1(11Z)/24:1(9Z))
2-MLCL(16:0/16:0/16:0/0:0) => CL(14:0/14:1(9Z)/20:1(13Z)/20:1(11Z))
2-MLCL(16:0/16:0/16:0/0:0) => CL(14:0/14:1(9Z)/20:1(13Z)/20:1(13Z))
2-MLCL(16:0/16:0/16:0/0:0) => CL(14:0/14:1(9Z)/20:1(13Z)/22:0)
2-MLCL(16:0/16:0/16:0/0:0) => CL(14:0/14:1(9Z)/20:1(13Z)/22:1(11Z))
2-MLCL(16:0/16:0/16:0/0:0) => CL(14:0/14:1(9Z)/20:1(13Z)/22:1(9Z))
2-MLCL(16:0/16:0/16:0/0:0) => CL(14:0/14:1(9Z)/20:1(13Z)/24:0)
2-MLCL(16:0/16:0/16:0/0:0) => CL(14:0/14:1(9Z)/20:1(13Z)/24:1(11Z))
2-MLCL(16:0/16:0/16:0/0:0) => CL(14:0/14:1(9Z)/20:1(13Z)/24:1(9Z))
2-MLCL(16:0/16:0/16:0/0:0) => CL(14:0/14:1(9Z)/22:0/22:0)
2-MLCL(16:0/16:0/16:0/0:0) => CL(14:0/14:1(9Z)/22:0/22:1(11Z))
2-MLCL(16:0/16:0/16:0/0:0) => CL(14:0/14:1(9Z)/22:0/22:1(9Z))
2-MLCL(16:0/16:0/16:0/0:0) => CL(14:0/14:1(9Z)/22:1(11Z)/22:1(11Z))
2-MLCL(16:0/16:0/16:0/0:0) => CL(14:0/14:1(9Z)/22:1(11Z)/22:1(9Z))
2-MLCL(16:0/16:0/16:0/0:0) => CL(14:0/14:1(9Z)/22:1(9Z)/22:1(11Z))
2-MLCL(16:0/16:0/16:0/0:0) => CL(14:0/15:0/15:1(11Z)/16:1(9Z))
2-MLCL(16:0/16:0/16:0/0:0) => CL(14:0/15:0/15:1(11Z)/18:0)
2-MLCL(16:0/16:0/16:0/0:0) => CL(14:0/15:0/15:1(11Z)/18:1(11Z))
2-MLCL(16:0/16:0/16:0/0:0) => CL(14:0/15:0/15:1(11Z)/18:1(9Z))
2-MLCL(16:0/16:0/16:0/0:0) => CL(14:0/15:0/15:1(11Z)/20:0)
2-MLCL(16:0/16:0/16:0/0:0) => CL(14:0/15:0/15:1(11Z)/20:1(11Z))
2-MLCL(16:0/16:0/16:0/0:0) => CL(14:0/15:0/15:1(11Z)/20:1(13Z))
2-MLCL(16:0/16:0/16:0/0:0) => CL(14:0/15:0/15:1(11Z)/22:0)
2-MLCL(16:0/16:0/16:0/0:0) => CL(14:0/15:0/15:1(11Z)/22:1(11Z))
2-MLCL(16:0/16:0/16:0/0:0) => CL(14:0/15:0/15:1(11Z)/22:1(9Z))
2-MLCL(16:0/16:0/16:0/0:0) => CL(14:0/15:0/15:1(11Z)/24:0)
2-MLCL(16:0/16:0/16:0/0:0) => CL(14:0/15:0/15:1(11Z)/24:1(11Z))
2-MLCL(16:0/16:0/16:0/0:0) => CL(14:0/15:0/15:1(11Z)/24:1(9Z))
2-MLCL(16:0/16:0/16:0/0:0) => CL(14:0/15:0/15:1(11Z)/26:0)
2-MLCL(16:0/16:0/16:0/0:0) => CL(14:0/15:0/15:1(11Z)/26:1(11Z))
2-MLCL(16:0/16:0/16:0/0:0) => CL(14:0/15:0/15:1(11Z)/26:1(9Z))
2-MLCL(16:0/16:0/16:0/0:0) => CL(14:0/15:0/15:1(11Z)/28:0)
2-MLCL(16:0/16:0/16:0/0:0) => CL(14:0/15:0/15:1(11Z)/28:1(11Z))
2-MLCL(16:0/16:0/16:0/0:0) => CL(14:0/15:0/15:1(11Z)/28:1(9Z))
2-MLCL(15:0/15:1(9Z)/16:0/0:0) => CL(14:0/15:0/15:1(9Z)/16:0)
2-MLCL(14:0/15:0/15:1(9Z)/0:0) => CL(14:0/15:0/15:1(9Z)/16:1(11Z))
2-MLCL(15:0/15:1(9Z)/16:1(9Z)/0:0) => CL(14:0/15:0/15:1(9Z)/16:1(9Z))
2-MLCL(14:0/15:0/15:1(9Z)/0:0) => CL(14:0/15:0/15:1(9Z)/18:0)
2-MLCL(14:0/15:0/15:1(9Z)/0:0) => CL(14:0/15:0/15:1(9Z)/18:1(11Z))
2-MLCL(14:0/15:0/15:1(9Z)/0:0) => CL(14:0/15:0/15:1(9Z)/18:1(9Z))
2-MLCL(14:0/15:0/15:1(9Z)/0:0) => CL(14:0/15:0/15:1(9Z)/20:0)
2-MLCL(14:0/15:0/15:1(9Z)/0:0) => CL(14:0/15:0/15:1(9Z)/20:1(11Z))
2-MLCL(14:0/15:0/15:1(9Z)/0:0) => CL(14:0/15:0/15:1(9Z)/20:1(13Z))
2-MLCL(14:0/15:0/15:1(9Z)/0:0) => CL(14:0/15:0/15:1(9Z)/22:0)
2-MLCL(14:0/15:0/15:1(9Z)/0:0) => CL(14:0/15:0/15:1(9Z)/22:1(11Z))
2-MLCL(14:0/15:0/15:1(9Z)/0:0) => CL(14:0/15:0/15:1(9Z)/22:1(9Z))
2-MLCL(14:0/15:0/15:1(9Z)/0:0) => CL(14:0/15:0/15:1(9Z)/24:0)
2-MLCL(14:0/15:0/15:1(9Z)/0:0) => CL(14:0/15:0/15:1(9Z)/24:1(11Z))
2-MLCL(14:0/15:0/15:1(9Z)/0:0) => CL(14:0/15:0/15:1(9Z)/24:1(9Z))
2-MLCL(14:0/15:0/15:1(9Z)/0:0) => CL(14:0/15:0/15:1(9Z)/26:0)
2-MLCL(14:0/15:0/15:1(9Z)/0:0) => CL(14:0/15:0/15:1(9Z)/26:1(11Z))
2-MLCL(14:0/15:0/15:1(9Z)/0:0) => CL(14:0/15:0/15:1(9Z)/26:1(9Z))
2-MLCL(14:0/15:0/15:1(9Z)/0:0) => CL(14:0/15:0/15:1(9Z)/28:0)
2-MLCL(14:0/15:0/15:1(9Z)/0:0) => CL(14:0/15:0/15:1(9Z)/28:1(11Z))
2-MLCL(14:0/15:0/15:1(9Z)/0:0) => CL(14:0/15:0/15:1(9Z)/28:1(9Z))
2-MLCL(14:0/15:0/16:0/0:0) => CL(14:0/15:0/16:0/23:1(11Z))
2-MLCL(14:0/15:0/16:0/0:0) => CL(14:0/15:0/16:0/23:1(9Z))
2-MLCL(15:0/16:0/25:0/0:0) => CL(14:0/15:0/16:0/25:0)
2-MLCL(14:0/15:0/16:0/0:0) => CL(14:0/15:0/16:0/25:1(11Z))
2-MLCL(14:0/15:0/16:0/0:0) => CL(14:0/15:0/16:0/25:1(9Z))
2-MLCL(14:0/15:0/16:0/0:0) => CL(14:0/15:0/16:0/27:0)
2-MLCL(14:0/15:0/16:0/0:0) => CL(14:0/15:0/16:0/27:1(11Z))
2-MLCL(14:0/15:0/16:0/0:0) => CL(14:0/15:0/16:0/27:1(9Z))
2-MLCL(16:0/16:0/16:0/0:0) => CL(14:0/15:0/16:1(11Z)/23:1(11Z))
2-MLCL(16:0/16:0/16:0/0:0) => CL(14:0/15:0/16:1(11Z)/23:1(9Z))
2-MLCL(16:0/16:0/16:0/0:0) => CL(14:0/15:0/16:1(11Z)/25:0)
2-MLCL(16:0/16:0/16:0/0:0) => CL(14:0/15:0/16:1(11Z)/25:1(11Z))
2-MLCL(16:0/16:0/16:0/0:0) => CL(14:0/15:0/16:1(11Z)/25:1(9Z))
2-MLCL(16:0/16:0/16:0/0:0) => CL(14:0/15:0/16:1(11Z)/27:0)